A compound

[Properties]
* Formula: C89H147N6O55R

[Reactions]
* CMP-N-acetylneuraminate + GT1a <=> CMP + this compound (R05113, EC 2.4.3.8)
* CMP-N-acetylneuraminate + GT1b <=> CMP + this compound (R05114, EC 2.4.99.-)
* GT1b + N-Acetylneuraminate <=> this compound + H2O (R05115, EC 3.2.1.18)

[Pathways]
* Glycosphingolipid biosynthesis - ganglio series (map00604)
* Metabolic pathways (map01100)

This compound is GQ1.
KEGG compound C06139
Also called: Neu5Ac-alpha2->8Neu5Ac-alpha2->3Gal-beta1->3GalNAc-beta1->4(Neu5Ac-alpha2->8Neu5Ac-alpha2->3)Gal-beta1->4Glc-beta1->1'Cer; Neu5Ac-alpha2->8Neu5Ac-alpha2->3Gal-beta1->3GalNAc-beta1->4(Neu5Ac-alpha2->8Neu5Ac-alpha2->3)LacCer

[Comment]
* Generic compound in reaction hierarchy
* Same as: G00117

[Cross-references]
* PubChem: 8395
